Pathway figure: Interleukin-18 Binding Protein in Immune Regulation and Autoimmune Diseases
Paper: Interleukin-18 Binding Protein in Immune Regulation and Autoimmune Diseases. Seung Yong Park, et al. Biomedicines. 2022 Jul;10(7):1750. PMC9313042, F1
Text mining of the figure suggests these Homo sapiens genes: MYD88, IRAK1, IRAK4, TRAF6, IL18BP, IFNG, TH
Text mining of the figure suggests these Mus musculus genes: Myd88, Irak1, Irak4, Traf6, Ifng, Th

Caption: IL-18BP Biological Role. Left panel, ① danger stimuli, such as pathogen-associated molecular patterns (PAMPs) and damage-associated molecular patterns (DAMPs), activate the Toll-like receptors (TLR) signaling pathway that triggers MyD88, TRAF, inflammasome oligomerization that leads to subsequent activation of caspase-1 (Cas1). Consequently, the translocation of the NF-κB takes place and leads to ② the production of proinflammatory cytokines, including inductions of the transcriptional activation of pro-interleukin IL-18 (pro-IL-18), which is proteolytically cleaved and converted to its mature active form via the active caspase-1 (Cas1), then ③ IL-18 is secreted from the cell. Right panel, ④ when secreted IL-18 binds to the cells expressing IL-18R (mainly monocytes, NK cells, and T cells) and activates the respective signaling pathways, for example, MAPKs and NF-κB activation, which in turn leads to the ⑤ expression of proinflammatory molecules and induce the production of IFNγ. Next, IFNγ activates macrophages and allows them to produce inflammatory cytokines. This IFNγ induction and the activation cascade of IL-18 is inhibited by its natural neutralizing soluble inhibitor, interleukin IL-18 binding protein (IL-18BP).
